Ube2k: innate immunity interactions
Curated in InnateDB. Organism: Mus musculus.

- Eed interacts with Ube2k (physical association). coimmunoprecipitation, stem cell, embryo, PMID 24457600; affinity chromatography technology, PMID 24457600